Organism: Homo sapiens

Ligands in cell-cell communication lists:
- HLA-C (HLA class I histocompatibility antigen, C alpha chain): listed by CellChatDB (via LIANA), CellChatDB v2, Cellinker (via LIANA), ConnectomeDB2025, ICELLNET v2, LIANA consensus, NicheNet v2; MHC-I signalling; cell-cell contact; HLA recognition: KIR; PMID 28484462, 28546555, 7650491, 9464792

Receptor: KIR2DS1
Protein name: Killer cell immunoglobulin-like receptor 2DS1